Organism: Homo sapiens
Source: DisGeNet, disease

Members (7):
CHMP4B, CRYAB, CRYBA1, EPHA2, GJA3, MIP, PITX3

Category: Posterior subcapsular cataract